1,2-di-(9Z-octadecenoyl)-sn-glycero-3-phosphate(in) = 1,2-di-(9Z-octadecenoyl)-sn-glycero-3-phosphate(out)
Rhea reaction RHEA:85439

Left side:
- 1,2-di-(9Z-octadecenoyl)-sn-glycero-3-phosphate [1,2-dioleoyl-sn-glycero-3-phosphate(2−)] (inside): CHEBI:74546; formula C39H71O8P, charge -2; SMILES CCCCCCCC/C=C\CCCCCCCC(=O)OC[C@H](COP(=O)([O-])[O-])OC(=O)CCCCCCC/C=C\CCCCCCCC
Right side:
- 1,2-di-(9Z-octadecenoyl)-sn-glycero-3-phosphate [1,2-dioleoyl-sn-glycero-3-phosphate(2−)] (outside): CHEBI:74546; formula C39H71O8P, charge -2; SMILES CCCCCCCC/C=C\CCCCCCCC(=O)OC[C@H](COP(=O)([O-])[O-])OC(=O)CCCCCCC/C=C\CCCCCCCC
Reaction SMILES (left to right): CCCCCCCC/C=C\CCCCCCCC(=O)OC[C@H](COP(=O)([O-])[O-])OC(=O)CCCCCCC/C=C\CCCCCCCC>>CCCCCCCC/C=C\CCCCCCCC(=O)OC[C@H](COP(=O)([O-])[O-])OC(=O)CCCCCCC/C=C\CCCCCCCC
Status: approved, transport across a membrane, chemically balanced.
Specific form of: a 1,2-diacyl-sn-glycero-3-phosphate(in) = a 1,2-diacyl-sn-glycero-3-phosphate(out) (RHEA:36435)

Literature: PMID:32005660
